MNXR204020: reaction in the MetaNetX namespace

Reaction: 5,6-epoxy-3-alpha-iso-pravastatin (MNXM1581238) [side 1] = 5,6-epoxy-3-alpha-iso-pravastatin (MNXM1581238) [side 2]
Mass and charge balanced. Transport between compartments.
Compounds:
- 5,6-epoxy-3-alpha-iso-pravastatin (MNXM1581238; vmhM:56eppvs), C23H35NaO8, charge 0, SMILES CCC(C)C(=O)OC1CC2OC2C2=CC(O)C(C)C(CCC(O)CC(O)CC(=O)[O-])C21.[Na+]

The same reaction in each source database:
- VMH 56EPPVSitr: 5,6-epoxy-3-alpha-iso-pravastatin [endoplasmic reticulum] => 5,6-epoxy-3-alpha-iso-pravastatin [cytosol]
- VMH 56EPPVStev: 5,6-epoxy-3-alpha-iso-pravastatin [cytosol] => 5,6-epoxy-3-alpha-iso-pravastatin [extracellular]
